Type: chemical
Organism: Homo sapiens

Targets:
[this chemical] down-regulates the activity of CRBN by chemical inhibition. PMID 22552008

Regulator: pomalidomide
Identifier: CHEBI:72690